Interaction of pathogen recognition and ST2 receptor systems with FcERI leads to substantial enhancement of production of cytokines and chemokines
Regulation of mast cell responses in health and disease. Alasdair M. Gilfillan, et al. Crit Rev Immunol. ;31(6):475-529. PMC3395887, F3

Interaction of pathogen recognition and ST2 receptor systems with FcεRI leads to substantial enhancement of production of cytokines and chemokines. Panel A. Mast cell express receptors for IL-33 (ST2), various Toll-like receptors (TLRs) of which three are shown, and NOD-like receptors (NLRs) (see Section IIID). All these receptors act through the MyD88 to strongly activate the NFκB pathway. As discussed in Section IIID, the NFκB pathway is only weakly activated by low concentrations of antigen that barely stimulate degranulation but can still stimulate the NFAT pathway which ligands for ST2, TLRs, and NLRs do not. Both NFκB and NFAT are key regulators of cytokine gene transcription. Consequently cytokine production is amplified. As shown in more detail in panel B, additional amplification occurs at the level of the kinase TAK1 to enhance activation of the p38 and JNK MAP kinases and their downstream targets ATF2 and the AP1 component, c-Jun. A third level of amplification occurs through co-operative interaction between AP1 and NFAT., The calcineurin inhibitor, cyclosporine A, effectively blocks the NFAT pathway as well as cytokine production. The intermediate signaling steps between FcεRI and TAK1 is not determined and is indicated by the dashed line.

Possible Homo sapiens genes, matched automatically to the figure's text: IL33, TLR4, TLR2, TLR3, MYD88, IRAK4, TRAF6, ATF2
